Protein: Traf1 (TNF receptor-associated factor 1)
Species: Mus musculus
Database: PhosphoSitePlus regulatory sites
Protein type: Adaptor/scaffold; Apoptosis
UniProt: P39428

Modified sites with a known effect (1):
- S139 phosphorylation: MALERNLsELQLQAA | function: molecular association, regulation | process: signaling pathway regulation | protein binding: TNF-R2 (induced); TBK1 (disrupted) | note: TNF-R2 regulation of IKK and JNK pathways; regulates association of TBK1 with TNFRSF9 and NFkB activation | PMID 18429822; 23376065
